Pathway figure: AD-like neuropsychiatric dysfunction in a mice model induced by the combination of high-fat diet and intraperitoneal injection of streptozotocin
Paper: AD-Like Neuropsychiatric Dysfunction in a Mice Model Induced by a Combination of High-Fat Diet and Intraperitoneal Injection of Streptozotocin. Huaizhi Sun, et al. eNeuro. 2024 Dec;11(12). PMC11653102, F8
Candidate Homo sapiens genes, from OCR of the figure and alias matching: TREM1, TREM2, IRS1, TNF

Caption: AD-like neuropsychiatric dysfunction in a mice model induced by the combination of high-fat diet and intraperitoneal injection of streptozotocin. Apart from the Aβ accumulation and tau hyperphosphorylation, the neuron damage and activation of microglia and astrocytes in the hippocampus, as well as the imbalanced protein expression of the IRS1/AKT/ERK signaling pathway and TREM1/2, may also be involved in AD-like pathological process
